Subunit: CECR2
Organism: Homo sapiens

Complexes listed under this subunit:
CECR2 x2 [PDB; PDB:3nxb, PDB:5v84, PDB:8ru1]